Lymphoma, Follicular, Grade 3
Organism: Homo sapiens
Source: DisGeNet, disease

Members (16):
ATP6AP1, ATP6V1B2, BCL10, BCL2, CREBBP, EBF1, EZH2, IFNA2, KDSR, KMT2D, MTHFR, MTR, MYD88, RRAGC, TNFAIP3, TYMS